Pabpc2 (MGI:MGI:1349723)
Organism: Mus musculus
Type: Gene Ontology causal activity model

Annotated activities:
- Pabpc2 acts causally upstream of or within regulation of mRNA 3'-end processing [author statement supported by traceable reference: PMID 7893484]
- Pabpc2 has poly(A) binding [author statement supported by traceable reference: PMID 7893484]